Quality control in mRNA biogenesis

Organism: Plasmodium falciparum 3D7
Source: Malaria Parasite Metabolic Pathways (MPMP)

Roles in the map and the genes that fill them:
- 5'-3' exonuclease (EC 3.1.13.1): PF3D7_0909400 (exoribonuclease, putative)
- 5'-3' exonuclease (EC 3.1.4.1): PF3D7_1106300 (5'-3' exoribonuclease 1, putative)
- 5'-3' exonuclease: PF3D7_1125900 (XTBD domain-containing protein, putative ()
- Aly: PF3D7_0615700 (tho complex subunit 4, putative)
- CBP20: PF3D7_0415500 (nuclear cap-binding protein subunit 2, putative)
- eRF1 (EC 3.1.1.29): PF3D7_0212300 (eukaryotic peptide chain release factor subunit 1, putative; ERF1)
- eRF1: PF3D7_0722100 (protein pelota homolog, putative)
- eRF3: PF3D7_1123400 (eukaryotic peptide chain release factor GTP-binding subunit, putative, erf3)
- Exosome: PF3D7_0410400 (exosome complex component RRP4, putative); PF3D7_1307000 (exosome complex component RRP40, putative)
- Exosome (EC 3.1.13.1): PF3D7_0720000 (exosome complex component CSL4, putative); PF3D7_1427800 (exosome complex exonuclease RRP41, putative)
- Exosome (EC 2.7.7.56): PF3D7_1340100 (exosome complex component RRP42, putative)
- Exosome (EC 3.1.16.1): PF3D7_1359300 (exosome complex exonuclease RRP44)
- Magoh: PF3D7_0725200 (mago nashi protein homologue, putative)
- Nuclear export factor: PF3D7_1457700 (large ribosomal subunit nuclear export factor, putative)
- PABP2: PF3D7_1107300 (polyadenylate-binding protein-interacting protein 1, putative); PF3D7_1360900 (RNA-binding protein, putative)
- PABP4: PF3D7_1224300 (polyadenylate-binding protein 1, putative)
- ski2P (EC 3.6.4.13): PF3D7_0909900 (helicase ski2w)
- ski7P: PF3D7_1357100 (elongation factor 1-alpha)
- Tsr1: PF3D7_1451900 (ribosome biogenesis protein TSR1, putative)
- Upf1: PF3D7_0703500 (erythrocyte membrane-associated antigen); PF3D7_1005500 (regulator of nonsense transcripts 1, putative)
- Upf2: PF3D7_0925800 (regulator of nonsense transcripts 2, putative)
- Upf3: PF3D7_1327700 (regulator of nonsense transcripts 3B, putative)
- Y14: PF3D7_1406000 (RNA-binding protein 8a, putative)

Category: Genetic Information Processing > Transcription - RNA modification and degradation
